Selenocysteinyl-tRNA(Sec) biosynthesis in Magnetococcus marinus (strain ATCC BAA-1437 / JCM 17883 / MC-1)

Class: Aminoacyl-tRNA biosynthesis

Sub-pathway: L-seryl-tRNA(Sec) from L-serine and tRNA(Sec)
Step 1 of 1: Serine--tRNA ligase, gene serS (Mmc1_1073), UniProt A0L6J8, EC 6.1.1.11
  tRNA(Ser) + L-serine + ATP = L-seryl-tRNA(Ser) + AMP + diphosphate + H(+) [RHEA:12292]
  tRNA(Sec) + L-serine + ATP = L-seryl-tRNA(Sec) + AMP + diphosphate + H(+) [RHEA:42580]
  Location: Cytoplasm
  Evidence for the pathway: by sequence model
